Reactions and enzymes of one metabolic pathway
1. methanesulfenate = dimethyl thiosulfinate + H2O
   enzyme: no enzyme assigned
   note: natural substrates
   ids: MetaCyc RXN-16199
2. glutathione + methylated methyl donor = S-methylglutathione + demethylated methyl donor
   enzyme:  (EC 2.1.1)
   note: natural substrates, generic
   ids: MetaCyc RXN-16203
3. S-methyl-L-cysteine + dioxygen + H2O = methiin + hydrogen peroxide
   enzyme: no enzyme assigned
   note: natural substrates
   ids: MetaCyc RXN-8908
4. S-methylglutathione + H2O = gamma-L-glutamyl-(S)-methyl-L-cysteine + glycine
   enzyme:  (EC 3.4.16)
   note: natural substrates
   ids: MetaCyc RXN-16202
5. methiin = methanesulfenic acid + 2-aminoacrylate
   enzyme: alliin lyase (EC 4.4.1.4)
   note: natural substrates
   ids: MetaCyc RXN-16176; BRENDA BS415678
6. gamma-L-glutamyl-(S)-methyl-L-cysteine + H2O = L-glutamate + S-methyl-L-cysteine
   enzyme: glutamyl aminopeptidase (EC 3.4.11.7) [Homo sapiens ENPEP; Mus musculus Enpep]
   note: natural substrates
   ids: MetaCyc RXN-16201
7. 2-aminoacrylate + H2O = pyruvate + NH3
   enzyme:  (EC SPONTANEOUS); 2-iminobutanoate/2-iminopropanoate deaminase (EC 3.5.99.10) [Homo sapiens RIDA; Mus musculus Rida; Escherichia coli K-12 ridA; Arabidopsis thaliana RIDA; Bacillus subtilis subsp. subtilis str. 168 ridA]
   note: spontaneous   two-step reaction (see R11100+R11099); natural substrates
   ids: KEGG R08698; MetaCyc RXN-8899; BRENDA BS454174
Gene names in square brackets are Swiss-Prot proteins with that EC number.

Pathway: methiin metabolism (MetaCyc pathway; reactions matched in BKMS-react)